Menaquinone biosynthesis in Chlamydia pneumoniae (Chlamydophila pneumoniae)

Class: Quinol/quinone metabolism

Sub-pathway: menaquinol from 1,4-dihydroxy-2-naphthoate
Step 2 of 2: Demethylmenaquinone methyltransferase, gene menG (CPn_0515), UniProt Q9K2B6, EC 2.1.1.163
  a 2-demethylmenaquinol + S-adenosyl-L-methionine = a menaquinol + S-adenosyl-L-homocysteine + H(+) [RHEA:42640]
  Function: Methyltransferase required for the conversion of demethylmenaquinol (DMKH2) to menaquinol (MKH2).
  Evidence for the pathway: by sequence model
